GSTT1
Organism: Homo sapiens

Complexes listed under this subunit:
- GSTT1 x4 [PDB; PDB:2c3t, PDB:2c3n, PDB:2c3q]